Organism: Chitinophaga pinensis (strain ATCC 43595 / DSM 2588 / LMG 13176 / NBRC 15968 / NCIMB 11800 / UQM 2034)

Member: (-)-gamma-cadinene synthase ((2Z,6E)-farnesyl diphosphate cyclizing), gene Cpin_4730, UniProt C7PLV2, EC 4.2.3.62
  (2Z,6E)-farnesyl diphosphate = (-)-gamma-cadinene + diphosphate [RHEA:28639] PMID:23307484, PMID:27666571, PMID:27829890
  Cofactors: Mg(2+)
  Evidence for the pathway: curator inference (PMID:27829890)

Pathway: terpenoid biosynthesis (secondary metabolite biosynthesis) in Chitinophaga pinensis (strain ATCC 43595 / DSM 2588 / LMG 13176 / NBRC 15968 / NCIMB 11800 / UQM 2034).
